RAD53 (SGD:S000006074)
Organism: Saccharomyces cerevisiae S288C
Type: Gene Ontology causal activity model

Annotated activities:
- RAD53 has DNA replication origin binding [PMID 16816422]
- RAD53 acts in DNA replication initiation [PMID 16816422]
- RAD53 acts in intracellular protein localization [PMID 18045534]
- RAD53 acts in negative regulation of phosphorylation (part of telomere maintenance in response to DNA damage) [PMID 24130507]
- RAD53 acts in DNA repair [PMID 8355715]
- RAD53 acts in deoxyribonucleoside triphosphate biosynthetic process [PMID 17188244]
- RAD53 acts in DNA damage checkpoint signaling [PMID 7926756]
- RAD53 has protein kinase activity [PMID 16319894]
- RAD53 has protein serine/threonine/tyrosine kinase activity [PMID 30377154]
Other statements:
- RAD53 (located in cytosol) [PMID 22932476]
- RAD53 (located in nucleus) [PMID 8355715]